Organism: Rattus norvegicus
Source: miRTarBase
Content: experimentally tested microRNA to target interactions; genes are those of the organism named

Repressed targets with strong evidence (2):
- Pdcd4 (programmed cell death 4): immunohistochemistry, Microarray, qRT-PCR, Western blot; PMID 19167416
- Pten (phosphatase and tensin homolog): immunohistochemistry, Microarray, qRT-PCR, Western blot; PMID 19167416

microRNA: hsa-miR-21-5p
